IL8RA
Organism: Homo sapiens

Ligands in cell-cell communication lists:
- CXCL5 (C-X-C motif chemokine 5): listed by Pavlicev 2017
- CXCL6 (C-X-C motif chemokine 6): listed by Pavlicev 2017
- CXCL8 (Interleukin-8): listed by Pavlicev 2017